Dimethylallyl diphosphate biosynthesis in Helicobacter hepaticus (strain ATCC 51449 / 3B1)

Class: Isoprenoid biosynthesis

Sub-pathway: dimethylallyl diphosphate from (2E)-4-hydroxy-3-methylbutenyl diphosphate
Step 1 of 1: 4-hydroxy-3-methylbut-2-enyl diphosphate reductase, gene ispH (HH_0138), UniProt Q7VJV5, EC 1.17.7.4
  isopentenyl diphosphate + 2 oxidized [2Fe-2S]-[ferredoxin] + H2O = (2E)-4-hydroxy-3-methylbut-2-enyl diphosphate + 2 reduced [2Fe-2S]-[ferredoxin] + 2 H(+) [RHEA:24488]
  dimethylallyl diphosphate + 2 oxidized [2Fe-2S]-[ferredoxin] + H2O = (2E)-4-hydroxy-3-methylbut-2-enyl diphosphate + 2 reduced [2Fe-2S]-[ferredoxin] + 2 H(+) [RHEA:24825]
  Cofactors: [4Fe-4S] cluster
  Function: Catalyzes the conversion of 1-hydroxy-2-methyl-2-(E)-butenyl 4-diphosphate (HMBPP) into a mixture of isopentenyl diphosphate (IPP) and dimethylallyl diphosphate (DMAPP). Acts in the terminal step of the DOXP/MEP pathway for isoprenoid precursor biosynthesis.
  Evidence for the pathway: by sequence model
